CstF:CPSF:capped intronless pre-mRNA:CBC complex (CstF:CPSF:capped intronless pre-mRNA:CBC complex [nucleoplasm])
Signalling relations curated in SPIKE. Organism: Homo sapiens.
Generated from Reactome CstF_CPSF_capped_intronless_pre_mRNA_CBC_complex__nucleoplasm_1

- Complex with members: 3' end cleaved, ligated exon containing complex, CstF